heg1 (ZFIN:ZDB-GENE-040714-1)
Organism: Danio rerio
Type: Gene Ontology causal activity model

Annotated activities:
- heg1 acts causally upstream of or within cell-cell junction assembly [mutant phenotype: PMID 19151727]
- heg1 acts causally upstream of or within heart development [mutant phenotype: PMID 14680629]